BRWD1: pathway-derived functional interactions
Reactome functional interaction network. Organism: Homo sapiens.

BRWD1 acts on [activation] RAG1, RAG2.
BRWD1 is functionally linked, without direction, to [same complex, shared input] H3C1, H3C15, SMARCA4.